delta5-Avenasterol (cpd05717) in ModelSEED biochemistry

formula C29H48O, charge 0, mass 412.0; SMILES C/C=C(/CC[C@@H](C)[C@H]1CC[C@H]2[C@@H]3CC=C4C[C@@H](O)CC[C@]4(C)[C@H]3CC[C@]12C)C(C)C; InChIKey OSELKOCHBMDKEJ-WGMIZEQOSA-N

Synonyms: (24Z)-stigmasta-5,24(28)-dien-3beta-ol; Isofucosterol; isofucosterol

KEGG C08812, C08821; MetaCyc CPD-4127

Formed in:
- 2 NADPH + 5-Dehydroavenasterol => 2 NADP + delta5-Avenasterol (rxn23902, EC 1.3.1.21)
Consumed in:
- delta5-Avenasterol <=> delta24-25-sitosterol (rxn23904)
- NADPH + O2 + H+ + delta5-Avenasterol => H2O + NADP + (22alpha)-hydroxy-isofucosterol (rxn24494, EC 1.14.13.-)
- NADPH + O2 + delta5-Avenasterol => NADP + (22alpha)-hydroxy-isofucosterol (rxn30933)
- NADPH + H+ + delta5-Avenasterol => NADP + Sitosterol (rxn32309, EC 1.3.1.72)
- delta5-Avenasterol => 2 H+ + 5-Dehydroavenasterol (rxn39813)
- NADP + delta5-Avenasterol <=> NADPH + H+ + 5-Dehydroavenasterol (rxn43532, EC 1.3.1.21)
- O2 + delta5-Avenasterol + Reduced flavin <=> H2O + H+ + Flavin + (22alpha)-hydroxy-isofucosterol (rxn45408)